Viridiplantae: enzymatic reactions outside pathways, EC 1.14 (part 2 of 3)

Source: PlantCyc

Reactions (part 2 of 3):
- 10β-hydroxytaxa-4(20),11-dien-5α-yl acetate + a reduced [NADPH-hemoprotein reductase] + dioxygen => 10β,14β-dihydroxytaxa-4(20),11-dien-5α-yl acetate + an oxidized [NADPH-hemoprotein reductase] + H2O (EC 1.14.13.146; RXN-8855)
   enzyme: taxoid 14β-hydroxylase [Taxus cuspidata], encoded by taxoid 14β-hydroxylase; evidence: PMID 12729625. Note: A cDNA clone was isolated from cultured Yew Taxus cuspidata cells. The cDNA was recombinantly expressed in yeast and the molecular mass of the protein was determined at 57.1 kDa. The protein was shown to catalyze the conversion of 10β,14β-dihydroxytaxa-4(20),11-dien-5α-yl acetate into 10β-hydroxytaxa-4(20),11-dien-5α-yl acetate. The 14β-hydroxylase functionalizes the taxane A-ring.
- H+ + apigenin + NADPH + dioxygen => luteolin + NADP+ + H2O (EC 1.14.13.21; RXN-7651)
   enzyme: flavonoid 3'-hydroxylase [Perilla frutescens], encoded by SHT12; evidence: PMID 11773526. Note: The cDNA encoding the flavonoid 3'-hydroxylase (CYP75B4) was isolated from Perilla frutescens. The enzyme was recombinantly expressed in yeast and its molecular function of hydroxylating the 3' position of the B-ring of flavonoids was confirmed. The hydroxylation of the flavonoid B-ring is important in determination of the color of flowers. The enzyme hydroxylates naringenin and apigenin with comparable catalytic efficiency, forming eriodictyol and luteolin, respectively. Interestingly, flavonoid 3'-hydroxylase is predominantly present in red forms of Perilla frutescens indicating a different coordinated expression of genes involved in flavones and anthocyanin biosynthesis in the two varieties of Perilla.
   enzyme: flavonoid 3'-monooxygenase, encoded by POPTR_0006s03180.1; evidence: PMID 18316744, 22160716. Note: Please note that this protein was characterized from the hybrid Populus alba x Populus grandidentata (Taxonomy ID: 228933). p-Coumaroyl-CoA 3-hydroxylase (C3H) is a cytochrome P450-dependent monooxygenase that catalyzes the 3'-hydroxylation of p-coumaroyl shikimate and p-coumaroyl quinate. RNA interference mediated suppression of C3H expression leaded to a significant decrease in total lignin content and shift in lignin monomer composition, favoring the generation of p-hydroxyphenyl units at the expense of guaiacyl units while the proportion of syringyl moieties remained constant. Suppression of C3H also resulted in the accumulation of substantial pools of 1-O-p-coumaroyl-beta-d-glucoside and other phenylpropanoid glycosides, and p-coumaroyl shikimate. These results support the involvement of C3H in the lignin biosynthetic pathway, in particular of C3H3. In addition, Chen et al. showed that C3H3 forms membrane protein complexes with C4H1 and C4H2, and that these proteins were related to the convertion of p-coumaric acid to caffeic acid and p-coumaroyl shikimic acid to caffeoyl shikimic acid. Cinnamic acid 4-hydroxylation was also mediated by the same protein complexes. These results indicated that these membrane protein complexes are involved in monolignol biosynthesis.
- 9β-pimara-7,15-diene <=> 3β-Hydroxy-9β-pimara-7,15-diene-19,6β-olide (EC 1.14.14.1; RXN4KF-53)
   enzyme: cytochrome P450 monooxygenase [Oryza sativa], encoded by CYP99A3; evidence: PMID 17872948
   enzyme: CYP99A2 [Oryza sativa], encoded by LOC_Os04g10160; evidence: PMID 17872948
- palmitoyl-CoA + NADPH + dioxygen + H+ => 16-hydroxypalmitoyl-CoA + NADP+ + H2O (EC 1.14.13; RXN-1061)
   enzyme: CYP86A8 monooxygenase [Arabidopsis thaliana], encoded by CYP86A8 (AT2G45970); evidence: PMID 11493698. Note: CYP86A8 hydroxylates fatty acids of various chain lengths, but the highest activity was observed with palmitate and oleate as substrates. Arabidopsis mutants in CYP86A8 displayed defects in cuticle formation, which indicated a physiological role of CYP86A8 in cutin biosynthesis.
   enzyme: fatty acid ω-hydroxylase [Arabidopsis thaliana], encoded by CYP94C1 (AT2G27690); evidence: PMID 17868380. Note: The Arabidopsis enzyme was expressed in yeast. It had highest ω-hydroxylase activity with 9,10-epoxystearic acid, while also metabolized lauric acid (C12:0) and C18 unsaturated fatty acids. The enzyme activity with palmitic acid was low. When assayed with lauric acid, in addition to ω-hydroxylauric acid, a dicarboxylate derivative of lauric acid was detected after prolonged incubation. It indicates that CYP94C1 is capable of oxidizing fatty acids all the way to their dicarboxylate derivatives (so called ω-oxidation pathway).
- dioxygen + a reduced [NADPH-hemoprotein reductase] + taxa-4(5),11(12)-diene => H2O + an oxidized [NADPH-hemoprotein reductase] + taxa-4(20),11-dien-5α-ol (EC 1.14.14.176; 1.14.99.37-RXN)
   enzyme: taxadiene 5α-hydroxylase [Taxus cuspidata], encoded by T5α-H; evidence: PMID 15123267. Note: A cDNA clone was isolated from cultured Yew Taxus cuspidata cells. The cDNA was recombinantly expressed in yeast. The molecular mass of the protein was determined at 57kDa. The protein is a cytochrome P 450 5α-hydroxylase. The protein was shown to catalyze taxa-4(5), 11(12)-diene and taxa-4(20), 11(12)-dien an adventitious substrate to yield taxa-4(20), 11(12)-dien-5alpha-ol.
- lupeol + a reduced [NADPH-hemoprotein reductase] + dioxygen => betulinate + an oxidized [NADPH-hemoprotein reductase] + H2O + H+ (EC 1.14.14.126; RXN-13507)
   enzyme: lupeol 28-oxidase [Medicago truncatula], encoded by CYP716A12; evidence: PMID 22039103. Note: A cytochrome P450-dependent oxidase (CYP716A12) has been identified through gene coexpression analysis in Medicago truncatula with β-amyrin synthase as expressed reference protein. CYP716A12 was tested in in vivo and in vitro experiments with α-amyrin as substrate and found to be a multifunctional enzyme that functions as α-amyrin 28-oxidase. When expressed in insect cells the recombinant microsomes carrying CYP716A12 converted α-amyrin into ursolate, lupeol into betulinate and β-amyrin into oleanolate in vitro. The in vivo coexpression of CYP716A12 in engineered yeast cells together with β-amyrin synthase and CPR (Cyt P450 reductase, a redox partner of CYP) yielded two more intermediates, uvaol and with high probability ursolic aldehyde. Hence, α-amyrin 28-oxidase catalyzed three sequential oxidative steps carrying out enzyme activities as α-amyrin 28-monooxygenase converting α-amyrin to uvaol, uvaol dehydrogenase catalyzing the formation of ursolic aldehyde from uvaol and ursolic aldehyde 28-monooxygenase which finally transforms ursolic aldehyde to ursolate. Furthermore, the in vivo coexpression of CYP716A12 in engineered yeast cells together with β-amyrin synthase and CPR (Cyt P450 reductase, a redox partner of CYP) yielded two more intermediates, betulin and with high probability betulinic aldehyde. Hence, lupeol 28-oxidase catalyzed three sequential oxidative steps carrying out enzyme activities as lupeol 28-monooxygenase converting lupeol to betulin, betulin dehydrogenase catalyzing the formation of betulinic aldehyde from betulin and betulinc aldehyde 28-monooxygenase which finally transforms betulinic aldehyde to betulinate. And finally, the in vivo coexpression of CYP716A12 in engineered yeast cells together with β-amyrin synthase and CPR (Cyt P450 reductase, a redox partner of CYP) yielded two more intermediates, erythrodiol and with high probability oleanolic aldehyde. Hence, β-amyrin 28-oxidase catalyzed three sequential oxidative steps carrying out enzyme activities as β-amyrin 28-monooxygenase converting β-amyrin to erythrodiol, erythrodiol dehydrogenase catalyzing the formation of oleanolic aldehyde from erythrodiol and oleanolic aldehyde 28-monooxygenase which finally transforms oleanolic aldehyde to oleanolate.
- β-carotene + 4 reduced ferredoxin [iron-sulfur] cluster + 4 H+ + 2 dioxygen => zeaxanthin + 4 oxidized ferredoxin [iron-sulfur] cluster + 2 H2O (EC 1.14.15.24; RXN1F-152)
   enzyme: β-ring hydroxylase [Arabidopsis thaliana], encoded by β-OHase 2 (AT5G52570); evidence: PMID 12782726, 11587509. Note: A second Arabidopsis thaliana β-hydroxylase shares 70% identity with the β-zeacarotene hydroxylase [multifunctional] previously identified. The gene was isolated and expressed in recombinant E. coli strains engineered to accumulate β- or ε-carotenes: in a β-carotene-accumulating background, the β-hydroxylase 2 cDNA produced 90% zeaxanthin and 6% of β-cryptoxanthin intermediate; in an ε-carotene-accumulating background (δ-carotene), the cDNA produced only small amounts (<6%) of the hydroxylated product: ε,ψ-carotene-3-ol. The enzyme was not tested for its ability to hydroxylase α-carotene, but it is hypothesized that it can perform this activity. Moreover, mutants deficient in the production of this enzyme were isolated and shown to be defective in the production of β-ring hydroxylated carotenoids. The mere depletion of one gene does not suffice to abolish the activity as a degree of genetic redundancy was observed for this activity.
- L-tryptophan + a reduced [NADPH-hemoprotein reductase] + dioxygen => (E)-(indol-3-yl)acetaldehyde oxime + an oxidized [NADPH-hemoprotein reductase] + H2O + CO2 (EC 1.14.14.156; RXN-1402)
   enzyme: CYP79B2 tryptophan monooxygenase [Arabidopsis thaliana], encoded by AT4G39950; located in chloroplast; evidence: PMID 15148388, 10681464, 10922360, 12464638. Note: CYP79B2 and CYP79B3 are involved in both glucosinolate biosynthesis and auxin biosynthesis. Single mutants have significantly reduced indolic glucosinolates, whereas double mutants have un-detectable indolic glucosinolates and decreased level of IAA. Recently, it was shown that double mutants were also devoid of camalexin, suggesting CYP79B2 and CYP79B3 are also involved in camalexin biosynthesis. Labeling experiments with indole-3-acetaldoxime confirmed that this intermediate is incorporated into camalexin. The induction of CYP79B2 but not CYP79B3 transcripts is closely correlated with camalexin biosynthesis, suggesting CYP79B2 plays an important role in camalexin biosynthesis.
   enzyme: CYP79B3 tryptophan monooxygenase [Arabidopsis thaliana], encoded by AT2G22330; evidence: PMID 15148388, 12464638, 10681464. Note: CYP79B3 and CYP79B2 are involved in both glucosinolate biosynthesis and auxin biosynthesis. Single mutants have significantly reduced indolic glucosinolates, whereas double mutants have un-detectable indolic glucosinolates and reduced IAA. Recently, it was shown that double mutants were also devoid of camalexin, suggesting CYP79B2 and CYP79B3 are also involved in camalexin biosynthesis. Labeling experiments with indole-3-acetaldoxime confirmed that this intermediate is incorporated into camalexin. The induction of CYP79B2 but not CYP79B3 transcripts is closely correlated with camalexin biosynthesis, suggesting CYP79B2 plays an important role in camalexin biosynthesis.
- (-)-deoxypodophyllotoxin + dioxygen + a reduced [NADPH-hemoprotein reductase] => (-)-epipodophyllotoxin + H2O + an oxidized [NADPH-hemoprotein reductase] (EC 1.14.14.132; RXN-8737)
   enzyme: deoxypodophyllotoxin hydroxylase [Sinopodophyllum hexandrum], encoded by CYP82D61; evidence: PMID 26359402, 1988106. Note: The CYP82D61 gene is one of several cytochrome P450-encoding genes whose expression is enhanced in wounded leaves with a similar expression pattern to other genes known to participate in podophyllotoxin biosynthesis. When the CYP71BE54 gene was introduced to Nicotiana benthamiana that was engineered to produce high levels of (-)-4'-demethyl-deoxypodophyllotoxin, it resulted in consumption of that compound and the appearance of (-)-4'-demethyl-epipodophyllotoxin. The product of this reaction is the direct precursor to etoposide, a potent anticancer drug that is currently made by chemical modification of podophyllotoxin. The enzyme can also accept (-)-deoxypodophyllotoxin, producing (-)-epipodophyllotoxin.
- taxa-4(20),11-dien-5α-ol + dioxygen + a reduced [NADPH-hemoprotein reductase] => taxa-4(20),11-dien-5α,13α-diol + H2O + an oxidized [NADPH-hemoprotein reductase] (EC 1.14.14.106; 1.14.13.77-RXN)
   enzyme: taxane 13α-hydroxylase [Taxus cuspidata], encoded by taxane 13α-hydroxylase; evidence: PMID 11707604. Note: A cDNA clone was isolated from cultured Taxus Taxus cuspidata cells. The cDNA was recombinantly expressed in Spodotptera fugiperda-baculovirus system. The molecular mass of the expressed protein was determined at 54.6 kDa. The protein was shown to catalyze the conversion of two substrates taxadienol and taxdienyl respectively to the 13α-hydroxylated derivative.
- a flavonoid + dioxygen + a reduced [NADPH-hemoprotein reductase] => a 3'-hydroxy-flavonoid + H2O + an oxidized [NADPH-hemoprotein reductase] (EC 1.14.14.82; FLAVONOID-3-MONOOXYGENASE-RXN)
   enzyme: flavonoid 3'-monooxygenase [Oryza sativa], encoded by CYP75B3 (Os10g0320100); evidence: PMID 18726614. Note: The CYP75B3 gene of rice was considered a candidate for encoding EC 1.14.14.82, flavonoid 3′-monooxygenase, based on its homology to well-characterized ortholog from sorghum (82.8% identitiy). The gene was PCR-amplified from a cDNA clone and transformed into an Arabidopsis tt7 mutants, which are defective in this function, for complementation analysis. Transgenic tt7 mutants accumulate kaempferol as the major flavonol, but the recombinant strain over-expressing the rice gene accumulated quercetin as the major flavonol, indicating that CYP75B3 encodes an EC 1.14.14.82, flavonoid 3′-monooxygenase.
   enzyme: flavonoid 3'-hydroxylase [Zea mays], encoded by Zm00001d017077; evidence: PMID 21385724. Note: This protein is associated with the pr1 locus.
   enzyme: flavonoid 3'-hydroxylase [Oryza sativa], encoded by CYP75B4 (Os10g0317900); evidence: PMID 26082402. Note: Analysis of rice metabolites indicated the presence of 5'-hydroxylated flavonoids. EC 1.14.14.81, flavanoid 3′,5′-hydroxylase, an enzyme responsible for 5' hydroxylation of flavonoids, is often encoded by members of the CYP75A family. The rice genome has only a single copy of a CYP75A member, CYP75A11. However, studies of that enzyme concluded that it does not have a flavonoid 3'- or 3',5'-hydroxylase activities. CYP75B4 is a close homolog of CYP75B3, which encodes EC 1.14.14.81, flavanoid 3′,5′-hydroxylase. A mutation in CYP75B4 results in complete absence of tricin derivatives. Instead, the mutant accumulated apigenin and luteolin. In addition, chrysoeriol was detected in the mutant, but not in the wild type. Taken together, these observations suggested that the CYP75B4 gene may encode a flavonoid 5'-hydroxylase. Complementation studies of the Arabidopsis tt7 mutants, which are defective in EC 1.14.14.82, flavonoid 3′-monooxygenase, revelaed that CYP75B4 restores this defficiency. It was also found that the enzyme was only able to introduce 3'-hydroxylation, but not 5'-hydroxylation, to the endogenous flavonoids in Arabidopsis. However, when the gene was co-expressed in Arabidopsis with the CYP93G1 gene, whose product produces flavones (not naturally produced by Arabidopsis), the recombinant plants produced the 5'-hydroxylated selgin and tricin, indicating that CYP75B4 also has a flavone 5'-hydroxylase activity. The 5'-hydroxylation of chrysoeriol to selgin was also demonstrated using microsomes from yeast expressing the CYP75B4 gene.
   enzyme: flavonoid 3'-monooxygenase [Arabidopsis thaliana], encoded by CYP75B1 (AT5G07990); evidence: PMID 11030432. Note: TargetP location: * The gene encoding the flavonoid 3'-hydroxylase in Arabidopsis thaliana was isolated and its molecular function verfied by recombinant expression in yeast. The enzyme converted both naringenin and dihydrokaempferol into the corresponding 3',4'-hydroxylated products, i.e. eriodictyol and dihydroquercetin respectively. The enzyme has been characterized as a cytochrome P450-dependent monooxygenase and was highly expressed in senescing leaves, flowers and siliques
- 30-oxoobtusifoliol + dioxygen + a reduced [NADPH-hemoprotein reductase] => 4α-methyl-5α-ergosta-8,14,24(28)-trien-3β-ol + formate + H2O + an oxidized [NADPH-hemoprotein reductase] + H+ (EC 1.14.14; RXN-19833)
   enzyme: obtusifoliol 14α-demethylase [Solanum lycopersicum], encoded by CYP51 (100736446); evidence: PMID 25217510, 28005066. Note: Using an combined approach of transcript co-expression of the first committed cholesterogenesis enzyme in tomato, i.e. the sterol side chain reductase 2 encoded by SSR2 as probe and proteomics data obtained from tomato fruit, skin and flesh tissue corroborating the transcriptome data, resulted in the identification of gene candidates involved in both cholesterol biosynthesis (plants) and phytosterol biosynthesis (plants). Tomato plants VIGS silenced for the sterol 14α-demethylase (CYP51) significantly accumulated 31-norcycloartanol which is the immediate precursor for 4α,14α-dimethyl-cholesta-8-enol, the substrate for the 14α-demethylase. From the metabolic profile data it was concluded that the CYP51 encoded protein catalyzes the conversion of 4α,14α-dimethyl-cholesta-8-enol to 4α-methyl-cholesta-8,14-dienol, hence acting as 4α,14α-dimethyl-cholesta-8-enol 14α-demethylase in cholesterol biosynthesis (plants). It has already been reported that CYP51 is involved in the phytosterol biosynthesis (plants), catalyzing the 14α-demethylation of obtusifoliol in a sequence of reaction steps to 4α-methyl-5α-ergosta-8,14,24(28)-trien-3β-ol.
   enzyme: obtusifoliol 14α-demethylase [Nicotiana benthamiana], encoded by CYP51; evidence: PMID 25217510, 28005066. Note: Using an combined approach of transcript co-expression of the first committed cholesterogenesis enzyme in tomato, i.e. the sterol side chain reductase 2 encoded by SSR2 as probe and proteomics data obtained from tomato fruit, skin and flesh tissue corroborating the transcriptome data, resulted in the identification of gene candidates involved in both cholesterol biosynthesis (plants) and phytosterol biosynthesis (plants). Using the gene candidates for sterol biosynthetic pathways from Solanum lycopersicum allowed the identification of the homologous set of genes in Nicotiana benthamiana. Nicotiana benthamiana plants VIGS silenced for the sterol 14α-demethylase (CYP51) significantly accumulated 4α,14α-dimethyl-cholesta-8-enol and obtusifoliol|, the substrates for the 14α-demethylase in cholesterol biosynthesis (plants) and phytosterol biosynthesis (plants), respectively. From those metabolic profile data indicating the blocked reactions it was concluded that the Nicotiana benthamiana CYP51 encoded protein catalyzes the conversion of 4α,14α-dimethyl-cholesta-8-enol to 4α-methyl-cholesta-8,14-dienol, hence acting as 4α,14α-dimethyl-cholesta-8-enol 14α-demethylase in cholesterol biosynthesis (plants) and as obtusifoliol 14α-demethylase in phytosterol biosynthesis (plants) producing 4α-methyl-5α-ergosta-8,14,24(28)-trien-3β-ol from obtusifoliol in a sequence of reaction steps.
- sitosterol + dioxygen + a reduced [NADPH-hemoprotein reductase] => (22S)-22-hydroxy-sitosterol + H2O + an oxidized [NADPH-hemoprotein reductase] (EC 1.14.14.178; RXN-7876)
   enzyme: sitosterol hydroxylase [Arabidopsis thaliana], encoded by CYP90B1 (AT3G50660); evidence: PMID 16460510, 11489171, 11319239, 12350224. Note: In Arabidopsis DWF4 encodes a cytochrome P450 monooxygenases described as a steroid 22α hydroxylase. The phenotype of Arabidopsis dwf4 mutant plants, shown to accumulate 22α-hydroxylated precursors, is rescued by feeding of 22α-hydroxylated brassinosteroids to the mutant plants. Similarly, the ectopic overexpression of the DWF4 cDNA increases the levels of 22α-hydroxylated brassinosteroids. Brassinazole, a triazole-type brassinosteroid biosynthesis inhibitor inducing dwarfism in various plant species, was shown to inhibit hydroxylation of brassinosteroids at position C-22 by binding the DWF4 protein. Key notes on the enzyme: Addition of brassinazole to the E.coli-expressed recombinant DWF4 protein induced a type II absorbance shift of the heme Soret band from 416 to 421 nm, indicating that the triazole group of brassinazole directly coordinates with the heme iron of DWF4. The dissociation constant Kd for brassinazole is 1.05 μM. Similarly, the triazole-type fungicide triadimefon was shown to induce a brassinosteroid-deficient phenotype and to bind the DWF4 protein (Kd=2.5 μM). In both experiments, the recombinant DWF4 proteins was unable to catalyze the conversion of campesterol to its hydroxylated form. The lack of electron-transport system (NADPH-cytochrome P450 reductase, cytochrome b5, NADH- cytochrome b5 reductase) in E.coli was postulated to be the cause of this observation [PMID 12350224, 11319239]. In a recent report, however, the gene was reported to have been expressed in E. coli from which it was partially purified. The recombinant protein was able to catalyze the hydroxylation of a variety of C27, C28 and C29 sterols: cholesterol (C27) was the best substrate, followed by campesterol (C28), while sitosterol (C29) was a poor substrate.
- (5α)-campestan-3-one + dioxygen + a reduced [NADPH-hemoprotein reductase] => (22S)-22-hydroxy-5α-campestan-3-one + H2O + an oxidized [NADPH-hemoprotein reductase] (EC 1.14.14.178; RXN-4230)
   enzyme: (5α)-campestan-3-one 22α-hydroxylase [Arabidopsis thaliana], encoded by CYP90B1 (AT3G50660); evidence: PMID 16460510, 11489171, 11319239, 12350224. Note: In Arabidopsis DWF4 encodes a cytochrome P450 monooxygenases described as a steroid 22α hydroxylase. The phenotype of Arabidopsis dwf4 mutant plants, shown to accumulate 22α-hydroxylated precursors, is rescued by feeding of 22α-hydroxylated brassinosteroids to the mutant plants. Similarly, the ectopic overexpression of the DWF4 cDNA increases the levels of 22α-hydroxylated brassinosteroids. Brassinazole, a triazole-type brassinosteroid biosynthesis inhibitor inducing dwarfism in various plant species, was shown to inhibit hydroxylation of brassinosteroids at position C-22 by binding the DWF4 protein. Key notes on the enzyme: Addition of brassinazole to the E.coli-expressed recombinant DWF4 protein induced a type II absorbance shift of the heme Soret band from 416 to 421 nm, indicating that the triazole group of brassinazole directly coordinates with the heme iron of DWF4. The dissociation constant Kd for brassinazole is 1.05 μM. Similarly, the triazole-type fungicide triadimefon was shown to induce a brassinosteroid-deficient phenotype and to bind the DWF4 protein (Kd=2.5 μM). In both experiments, the recombinant DWF4 proteins was unable to catalyze the conversion of campesterol to its hydroxylated form. The lack of electron-transport system (NADPH-cytochrome P450 reductase, cytochrome b5, NADH- cytochrome b5 reductase) in E.coli was postulated to be the cause of this observation [PMID 12350224, 11319239]. In a recent report, however, the gene was reported to have been expressed in E. coli from which it was partially purified. The recombinant protein was able to catalyze the hydroxylation of a variety of C27, C28 and C29 sterols: cholesterol (C27) was the best substrate, followed by campesterol (C28), while sitosterol (C29) was a poor substrate.
- stearoyl-CoA + 2 ferrocytochrome b5 + dioxygen + 2 H+ => oleoyl-CoA + 2 ferricytochrome b5 + 2 H2O (EC 1.14.19.1; 1.14.19.1-RXN)
   enzyme: stearoyl-CoA 9-desaturase [Arabidopsis thaliana], encoded by FAB2 (AT2G43710)
- cholesterol + dioxygen + a reduced  adrenodoxin + H+ => pregnenolone + 4-methylpentanal + H2O + an oxidized adrenodoxin (EC 1.14.15.6; 1.14.15.6-RXN)
   enzyme: cholesterol monoxygenase [Digitalis lanata], encoded by SCCE. Note: cholesterol the precursor of cardenolides has to have the side chains c-20 and C-22 cleaved, this enzyme was detected by radioactive methods in the leaves of Digitalis lanata. The enzyme catalyzes the conversion of cholesterol to pregnenolone and found associated with mitochondria and microsomal fractions of proembryogenic masses, somatic embryoids and leaves of Digitalis lanata.
- (2S)-liquiritigenin + a reduced [NADPH-hemoprotein reductase] + dioxygen => licodione + an oxidized [NADPH-hemoprotein reductase] + H2O + H+ (EC 1.14.14.140; 1.14.13.87-RXN)
   enzyme: licodione synthase [Glycyrrhiza echinata], gene not recorded; evidence: PMID 10557230. Note: A full-length P450 cDNA, CYP Ge-8 (CYP93C2) was expressed in yeast. The microsomes purified from recombinant yeast expressing the cDNA has been shown to catalyze the hydroxylation associated with 1,2-aryl migration of flavanones.
- L-isoleucine + dioxygen + a reduced [NADPH-hemoprotein reductase] => (1E,2S)-2-methylbutanal oxime + an oxidized [NADPH-hemoprotein reductase] + CO2 + H2O (EC 1.14.14.39; 1.14.13.117-RXN)
   enzyme: isoleucine N-monooxygenase [Lotus japonicus], encoded by Lj3g0005779, Lj6g0025835, Lj6g0009500, LjContig00254g0009906, Lj2g0021084, Lj6g0027902, Lj6g0027183, Lj3g0015512, Lj3g0012762, Lj3g0006457
   enzyme: isoleucine N-monooxygenase [Lotus japonicus], encoded by CYP79D4; evidence: PMID 15122013. Note: CYP79D3 and CYP79D4 catalyze the conversion of L-valine and L-isoleucine to the corresponding oximes, the first committed step in linamarin and lotaustralin biosynthesis in Lotus japonicus. Both enzymes have a higher activity towards L-isoleucine than L-valine. The catalytic efficiency (Kcat/Km) is 6-fold higher with L-isoleucine than with L-valine. This correlates well with the higher content of isoleucine-derived lotaustralin in Lotus janonicus. None of the enzymes metabolize L-tyrosine, L-phenylalanine, L-leucine, L-tryptophan, L-methionine, or L-proline. The CYP79D4 transcripts are exclusively detected in roots. However Lotus japonicus roots do not accumulate detectable cyanogenic glucosides. This reflects the low level transcription of CYP79D4 or low level valine and isoleucine in the roots.
   enzyme: isoleucine N-monooxygenase [Lotus japonicus], encoded by CYP79D3; evidence: PMID 15122013. Note: CYP79D3 and CYP79D4 catalyze the conversion of L-valine and L-isoleucine to the corresponding oximes, the first committed step in linamarin and lotaustralin biosynthesis in Lotus japonicus. Both enzymes have a higher activity towards L-isoleucine than L-valine. The catalytic efficiency (Kcat/Km) is 6-fold higher with L-isoleucine than with L-valine. This correlates well with the higher content of isoleucine-derived lotaustralin in Lotus janonicus. None of the enzymes metabolize L-tyrosine, L-phenylalanine, L-leucine, L-tryptophan, L-methionine, or L-proline. The CYP79D3 transcripts are highest in the apical leaves which correlates well with the CYP79D3 activity and thus indicates that the activity of CYP79D3 is regulated at the transcriptional level.
